Glycerolipid metabolism

ModelSEED model template for microbial. Each reaction is followed by the functional roles that bring it into a model.

NAD + Glycerol <=> NADH + H+ + D-Glyceraldehyde (rxn00763; conditional)
  requires: Alcohol dehydrogenase (EC 1.1.1.1) OR aldehyde reductase (EC 1.1.1.21) OR glycerol dehydrogenase (NADP+) (EC 1.1.1.72)
ATP + Glycerol <=> ADP + H+ + Glycerol-3-phosphate (rxn00615; conditional)
  requires: Glycerol kinase (EC 2.7.1.30)
H2O + Glycerol-3-phosphate <=> Phosphate + Glycerol (rxn00610; conditional)
NAD + Glycerol <=> NADH + H+ + Glycerone (rxn00762; conditional)
  requires: Glycerol dehydrogenase (EC 1.1.1.6) OR glycerol dehydrogenase (EC 1.1.1.6)
NADP + Glycerol <=> NADPH + H+ + Glycerone (rxn00764; conditional)
  requires: glycerol 2-dehydrogenase (NADP+) (EC 1.1.1.156)
NADP + Glycerol <=> NADPH + H+ + D-Glyceraldehyde (rxn00765; conditional)
  requires: alcohol dehydrogenase (NADP+) (EC 1.1.1.2) OR aldehyde reductase (EC 1.1.1.21) OR glycerol dehydrogenase (NADP+) (EC 1.1.1.72)
Glycerol => H2O + 3-Hydroxypropanal (rxn00768; conditional)
  requires: Glycerol dehydratase medium subunit (EC 4.2.1.30) OR Glycerol dehydratase large subunit (EC 4.2.1.30) OR Glycerol dehydratase small subunit (EC 4.2.1.30)
NAD + 1,3-Propanediol <=> NADH + H+ + 3-Hydroxypropanal (rxn02235; conditional)
  requires: 1,3-propanediol dehydrogenase (EC 1.1.1.202)
H2O + Glyceride <=> Carboxylic acid + Glycerol (rxn00983; conditional)
H2O + NAD + D-Glyceraldehyde => NADH + 2 H+ + Glycerate (rxn01286; conditional)
  requires: Aldehyde dehydrogenase (EC 1.2.1.3)
ATP + H+ + Glyceride <=> ADP + 1-Acyl-sn-glycerol 3-phosphate (rxn01992; conditional)
  requires: acylglycerol kinase (EC 2.7.1.94)
UDP-glucose + Glcbeta1->3acyl2Gro <=> UDP + H+ + Diglucosyl-diacylglycerol (rxn06671; conditional)
H2O + Triglyceride <=> Fatty acid + 1,2-Diacyl-sn-glycerol (rxn15315; conditional)
Galactosylglycerol + 2 Fatty acid <=> 2 H2O + MGDG (rxn15470; conditional)
CMP-N-acetylneuraminate + MGDG <=> CMP + H+ + 1,2-Diacyl-3-[3-(alpha-D-N-acetylneuraminyl)-beta-D-galactosyl]-sn- glycerol (rxn06388; conditional)
H2O + 2,3-Di-O-acyl-1-O-(6-O-alpha-D-galactosyl-beta-D-galactosyl)-D- glycerol => beta D-Galactose + MGDG (rxn15468; gapfilling)
UDP-galactose + MGDG <=> UDP + H+ + DGDG (rxn06700; conditional)
H2O + DGDG <=> Galactose + MGDG (rxn11609; conditional)
2 MGDG <=> Galbeta1->3acyl1Gro + acyl1->6Galbeta1->3acyl2Gro (rxn06704; conditional)
H2O + 2,3-Di-O-acyl-1-O-(6-O-alpha-D-galactosyl-beta-D-galactosyl)-D- glycerol => alpha-D-Galactose + MGDG (rxn15469; gapfilling)